A compound

Properties:
Formula: C3H5Cl3
Exact mass: 145.9457
Mol weight: 147.43

The compound described above: 1,2,3-Trichloropropane
KEGG compound C14400

Cross-references:
CAS: 96-18-4
PubChem: 17395400
PDB-CCD: 3KP[PDBj]
NIKKAJI: J3.962D
